TAS2R14: pathway-derived functional interactions
Reactome functional interaction network. Organism: Homo sapiens.

- TAS2R14 is functionally linked, without direction, to [same complex, shared input] GNAI1, GNAI2, GNAI3, GNAT3, GNB1, GNG2.
- TAS2R14 is functionally linked, without direction, to [same complex] GNB3, GNG13.
- TAS2R14 is inhibited by (-) [inhibition] GPSM1, GPSM3.